Text mining of the figure suggests these Homo sapiens genes: SRF, MOS, NF1, FLNA, TNF, DAXX, MAX, CD14, TAB2, ECSIT, NLK

Paper: PMC5551366
Pathway figure: Mitogen-activated protein kinase signaling pathway
